Organism: Xanthomonas campestris pv. campestris (strain ATCC 33913 / DSM 3586 / NCPPB 528 / LMG 568 / P 25)

Member: Fructose-1,6-bisphosphatase class 1, gene fbp (XCC0096), UniProt Q8PE85, EC 3.1.3.11
  beta-D-fructose 1,6-bisphosphate + H2O = beta-D-fructose 6-phosphate + phosphate [RHEA:11064]
  Cofactors: Mg(2+)
  Location: Cytoplasm
  Evidence for the pathway: by sequence model
Member: Glucose-6-phosphate isomerase, gene pgi (XCC1771), UniProt Q8P9S7, EC 5.3.1.9
  alpha-D-glucose 6-phosphate = beta-D-fructose 6-phosphate [RHEA:11816]
  Location: Cytoplasm
  Function: Catalyzes the reversible isomerization of glucose-6-phosphate to fructose-6-phosphate.
  Evidence for the pathway: by sequence model
Member: Triosephosphate isomerase, gene tpiA (XCC2531), UniProt Q8P7T0, EC 5.3.1.1
  D-glyceraldehyde 3-phosphate = dihydroxyacetone phosphate [RHEA:18585]
  Location: Cytoplasm
  Evidence for the pathway: by sequence model

Pathway: gluconeogenesis (carbohydrate biosynthesis) in Xanthomonas campestris pv. campestris (strain ATCC 33913 / DSM 3586 / NCPPB 528 / LMG 568 / P 25).
